Organism: Homo sapiens

Regulation collected from pathway and interaction resources:
1. MMP2 (72 kDa type IV collagenase) acts on [this complex] [CellChatDB; PMID 29986882]

Intercellular roles and location: adhesion, cell adhesion, intracellular, plasma membrane, plasma membrane transmembrane, receptor, transmembrane

Target: ITGAV+ITGB3+MMP14
Identifier: complex of P05106_P06756_P50281